Glycolysis in Phaffia rhodozyma (Yeast) (Xanthophyllomyces dendrorhous)

Class: Carbohydrate degradation

Sub-pathway: pyruvate from D-glyceraldehyde 3-phosphate
Step 1 of 5: Glyceraldehyde-3-phosphate dehydrogenase, gene GPD, UniProt O13507, EC 1.2.1.12
  D-glyceraldehyde 3-phosphate + phosphate + NAD(+) = (2R)-3-phospho-glyceroyl phosphate + NADH + H(+) [RHEA:10300]
  Location: Cytoplasm
